Automatic matches of the figure's words to Homo sapiens gene names (unchecked): RHEB, TSC2, TSC1, PTEN, PDK1

Caption: Molecular composition and signal flow of the PI3K/Akt-mTOR signaling pathway. The pathway originates at receptor tyrosine kinases or G protein-coupled receptors on the cell membrane. Upon activation, they recruit and phosphorylate the p85/p110 subunits of class I PI3K. Activated PI3K catalyzes the phosphorylation of PIP2 to generate PIP3. PTEN acts as a negative regulator, dephosphorylating PIP3 back to PIP2. PIP3 recruits Akt and PDK1 to the cell membrane. PDK1 phosphorylates Akt at Thr308, while the mTORC2 complex phosphorylates Akt at Ser473, leading to its full activation. Activated Akt phosphorylates and inhibits the TSC1/TSC2 complex, thereby relieving its GAP activity inhibition on the small G protein Rheb. Rheb-GTP then directly activates the mTORC1 complex. mTORC1 promotes ribosome biogenesis and protein translation initiation by phosphorylating downstream effectors p70S6K and 4E-BP1. Additionally, activated Akt can directly phosphorylate and inhibit pro-apoptotic proteins and activate the NF-κB pathway, promoting the production of pro-inflammatory cytokines, collectively regulating cell survival. AMPK, activated during energy stress, can phosphorylate and enhance TSC2 activity, thereby inhibiting mTORC1, forming an energy-sensing negative feedback loop. The figure illustrates the complete linear signal cascade from receptor activation to functional outputs (cell survival, proliferation, metabolism, and autophagy inhibition) and its key regulatory nodes
Paper: The role and significance of the PI3K/Akt-mTOR signaling pathway in infectious diseases. Ganggang Sheng, et al. Front Cell Infect Microbiol. 2026 Mar 30;16(NA). PMC13070949, F1
Pathway figure: Molecular composition and signal flow of the PI3K/Akt-mTOR signaling pathway
